Foxo1 (MGI:MGI:1890077)
GO-CAM causal activity model. Organism: Mus musculus.

Annotated activities:
- Foxo1 has DNA binding [PMID 12488434]
- Foxo1 has DNA-binding transcription activator activity, RNA polymerase II-specific; input Zfp125 [PMID 29320745]
- Foxo1 has DNA-binding transcription factor activity [PMID 12488434]
- Foxo1 has DNA-binding transcription repressor activity, RNA polymerase II-specific; input Aspm; occurs in neuroblast (sensu Vertebrata) [PMID 19896444]
- Foxo1 has DNA-binding transcription repressor activity, RNA polymerase II-specific; input Ostn; occurs in gastrocnemius muscle [PMID 17950246]
- Foxo1 has chromatin DNA binding [PMID 29320745]
- Foxo1 acts causally upstream of or within positive regulation of transcription by RNA polymerase II (input Agrp) [PMID 17550780]
- Foxo1 acts causally upstream of or within regulation of cell population proliferation [PMID 12488434]
- Foxo1 acts causally upstream of or within glucose homeostasis [PMID 21317886]
- Foxo1 acts causally upstream of or within positive regulation of transcription by RNA polymerase II [PMID 12783775]
- Foxo1 acts causally upstream of or within negative regulation of canonical Wnt signaling pathway (occurs in neuroblast (sensu Vertebrata)) [PMID 19896444]
- Foxo1 acts causally upstream of or within regulation of gluconeogenesis [PMID 18497885]
- Foxo1 acts causally upstream of or within blood vessel development [PMID 14978268]
- Foxo1 acts causally upstream of or within regulation of DNA-templated transcription [PMID 12488434]
- Foxo1 acts causally upstream of or within neuronal stem cell population maintenance (occurs in brain subventricular zone) [PMID 19896444]
- Foxo1 acts causally upstream of or within regulation of neural precursor cell proliferation (occurs in neuroblast (sensu Vertebrata) (part of brain subventricular zone)) [PMID 19896444]
- Foxo1 acts causally upstream of or within positive regulation of DNA-templated transcription (input Zfp125) [PMID 29320745]
- Foxo1 acts causally upstream of or within positive regulation of gluconeogenesis [PMID 12783775]
- Foxo1 acts causally upstream of or within regulation of reactive oxygen species metabolic process (occurs in neuroblast (sensu Vertebrata)) [PMID 19896444]
- Foxo1 acts causally upstream of or within insulin receptor signaling pathway [PMID 12488434]
- Foxo1 has promoter-specific chromatin binding; input Agrp; occurs in transcriptional_cis_regulatory_region [PMID 22514318]
- Foxo1 has protein binding; input Trp63 [PMID 23906066]
- Foxo1 has protein binding; input Xbp1 [PMID 21317886]
- Foxo1 has protein binding; input Sirt1 [PMID 22514318]
- Foxo1 has protein binding; input Ndn [PMID 22514318]
- Foxo1 has sequence-specific DNA binding [PMID 11353388]
Other statements:
- Foxo1 (located in cytoplasm (part of endothelial cell; part of liver)) [PMID 16027169]
- Foxo1 (located in cytoplasm) [PMID 12857750]
- Foxo1 (located in nucleus (part of arcuate nucleus; part of neuron of the forebrain)) [PMID 22514318]
- Foxo1 (located in nucleus (part of keratinocyte; part of epidermis)) [PMID 23906066]
- Foxo1 (located in nucleus (part of liver; part of endothelial cell)) [PMID 16027169]
- Foxo1 (located in nucleus) [PMID 12488434]
- neuroblast (sensu Vertebrata)